Biosynthesis of type II polyketide backbone

ModelSEED model template for human. Each reaction is followed by the functional roles that bring it into a model.

18-Carbamoyl-9-hydroxy-3,5,7,11,13,15,17-octaoxo-octadecanoyl-[acp] => 2 H2O + Nonaketamide monocyclic intermediate (rxn16049; gapfilling)
8 H+ + 8 Malonyl-CoA + ACP => 8 CoA + 8 CO2 + 3,5,7,9,11,13,15-Heptaoxo-hexadecanoyl-[acp] (rxn16118; gapfilling)
3,5,7,9,11,13,15-Heptaoxo-hexadecanoyl-[acp] <=> H+ + 7,9,12-Octaketide intermediate 1 (rxn16119; gapfilling)
NADPH + 2 H+ + 7,9,12-Octaketide intermediate 1 <=> NADP + 7,9,12-Octaketide intermediate 2 (rxn16122; gapfilling)
7,9,12-Octaketide intermediate 2 => 2 H2O + 7,9,12-Octaketide intermediate 3 (rxn16125; gapfilling)
3,5,7,9,11,13,15,17,19-Nonaoxo-eicosanoyl-[acp] <=> H+ + 7,9,12-Decaketide intermediate 1 (rxn16120; gapfilling)
NADPH + 2 H+ + 7,9,12-Decaketide intermediate 1 <=> NADP + 7,9,12-Decaketide intermediate 2 (rxn16123; gapfilling)
7,9,12-Decaketide intermediate 2 => 2 H2O + 7,9,12-Decaketide intermediate 3 (rxn16126; gapfilling)
3,5,7,9,11,13,15,17,19-Nonaoxo-henicosanoyl-[acp] <=> H+ + 7,9,12-Decaketide intermediate 4 (rxn16121; gapfilling)
NADPH + 2 H+ + 7,9,12-Decaketide intermediate 4 <=> NADP + 7,9,12-Decaketide intermediate 5 (rxn16124; gapfilling)
7,9,12-Decaketide intermediate 5 => 2 H2O + 7,9,12-Decaketide intermediate 6 (rxn16127; gapfilling)
3,5,7,9,11,13,15,17,19-Nonaoxo-eicosanoyl-[acp] => H2O + 7,12-Decaketide intermediate 1 (rxn16128; gapfilling)
3,5,7,9,11,13,15,17,19-Nonaoxo-eicosanoyl-[acp] => 2 H2O + 9,14-Decaketide intermediate 1 (rxn16129; gapfilling)